Class: protein

Ligands:
Approved drug: zolbetuximab (antibody, binding, selective; human; PMID 19047087)
ZWB67 (antibody, binding; human; PMID 36198215)

Target: claudin 18
Family: Claudins
Genes: human CLDN18; mouse Cldn18; rat Cldn18